Published model iMO1056: Valine, leucine, and isoleucine metabolism
Organism: Pseudomonas aeruginosa PAO1
18 reactions and 22 genes.
The model file names no subsystems; reactions are grouped by the subsystem or pathway that their identifiers have in BiGG, VMH, KEGG or MetaCyc, so a group may be only a fragment of its pathway.

- H+ + 2 Pyruvate -> (S)-2-Acetolactate + CO2 in the cytosol. acetolactate synthase (Also catalyzes ACHBS) (EC 2.2.1.6), encoded by ilvH [PA4695] and ilvI [PA4696].
- FAD + Isovaleryl-CoA -> 3-Methylbut-2-enoyl-CoA + FADH2 in the cytosol. isovaleryl-coA dehydrogenase, encoded by liuA [PA2015].
- (R)-2,3-Dihydroxy-3-methylbutanoate -> 3-Methyl-2-oxobutanoate + H2O in the cytosol. dihydroxy-acid dehydratase (2,3-dihydroxy-3-methylbutanoate) (EC 4.2.1.9), encoded by ilvD [PA0353].
- 3-Methyl-2-oxobutanoate + Acetyl-CoA + H2O -> 3-Carboxy-3-hydroxy-4-methylpentanoate + Coenzyme A + H+ in the cytosol. 2-isopropylmalate synthase (EC 2.3.3.13), encoded by PA1217 or leuA [PA3792].
- 2-Isopropylmaleate + H2O <-> 3-Carboxy-3-hydroxy-4-methylpentanoate in the cytosol. 2-isopropylmalate hydratase (EC 4.2.1.33), encoded by leuC [PA3121] and leuD [PA3120].
- H2O + Nicotinamide adenine dinucleotide + L-Valine <-> 3-Methyl-2-oxobutanoate + H+ + Nicotinamide adenine dinucleotide - reduced + Ammonium in the cytosol. valine dehydrogenase (EC 1.4.1.23, 1.4.1.9), encoded by ldh [PA3418].
- 2-Oxoglutarate + L-Valine <-> 3-Methyl-2-oxobutanoate + L-Glutamate in the cytosol. valine transaminase (EC 2.6.1.42, 2.6.1.6), encoded by ilvE [PA5013].
- 2-Oxoglutarate + L-Isoleucine <-> (S)-3-Methyl-2-oxopentanoate + L-Glutamate in the cytosol. isoleucine transaminase (EC 2.6.1.42), encoded by ilvE [PA5013].
- 2-Oxoglutarate + L-Leucine <-> 4-Methyl-2-oxopentanoate + L-Glutamate in the cytosol. leucine transaminase (EC 2.6.1.42, 2.6.1.6, 2.6.1.67), encoded by ilvE [PA5013].
- 4-Methyl-2-oxopentanoate + L-Glutamate -> 2-Oxoglutarate + L-Leucine in the cytosol. leucine transaminase (irreversible) (EC 2.6.1.42, 2.6.1.6, 2.6.1.67), encoded by phhC [PA0870] or PA3139 or ilvE [PA5013].
- H2O + L-Leucine + Nicotinamide adenine dinucleotide <-> 4-Methyl-2-oxopentanoate + H+ + Nicotinamide adenine dinucleotide - reduced + Ammonium in the cytosol. L-leucine dehydrogenase (EC 1.4.1.9), encoded by ldh [PA3418].
- 4-Methyl-2-oxopentanoate + H+ + Nicotinamide adenine dinucleotide - reduced + Ammonium -> H2O + L-Leucine + Nicotinamide adenine dinucleotide in the cytosol. L-leucine dehydrogenase, encoded by ldh [PA3418].
- 3-Carboxy-2-hydroxy-4-methylpentanoate <-> 2-Isopropylmaleate + H2O in the cytosol. 3-isopropylmalate dehydratase (EC 4.2.1.33), encoded by leuC [PA3121] and leuD [PA3120].
- 3-Methylglutaconyl-CoA + H2O <-> Hydroxymethylglutaryl-CoA in the cytosol. methylglutaconyl-CoA hydratase, encoded by liuC [PA2013].
- 2-Methyl-3-oxopropanoate + Coenzyme A + Nicotinamide adenine dinucleotide -> CO2 + Nicotinamide adenine dinucleotide - reduced + Propanoyl-CoA in the cytosol. methylmalonate-semialdehyde dehydrogenase (EC 1.2.1.27), encoded by mmsA [PA3570] or PA0130 or PA0747.
- Acetoacetate + Succinyl-CoA <-> Acetoacetyl-CoA + Succinate in the cytosol. 3-oxoacid CoA-transferase (Succinyl-CoA: acetoacetate), encoded by dhcA [PA1999].
- L-Threonine -> 2-Oxobutanoate + Ammonium in the cytosol. L-threonine deaminase (EC 4.3.1.19), encoded by sdaB [PA5379] or sdaA [PA2443] or ilvA1 [PA0331] or (PA2683 and PA2683) or ilvA2 [PA1326] or ilvA1 [PA0331] or ilvA2 [PA1326].
- 2-Oxobutanoate + H+ + Pyruvate -> (S)-2-Aceto-2-hydroxybutanoate + CO2 in the cytosol. 2-aceto-2-hydroxybutanoate synthase (EC 2.2.1.6), encoded by ilvH [PA4695] and ilvI [PA4696].

Genes: ilvH, ilvI, liuA, ilvD, ilvE, leuC, leuD, PA1217, leuA, phhC, PA3139, ldh, liuC, mmsA, PA0130, PA0747, dhcA, sdaB, sdaA, ilvA1, PA2683, ilvA2